Ortholog: kinetochore-associated protein 1
KEGG ortholog K11577
Symbol: KNTC1, ROD

[Functional classification]
KEGG Orthology (KO) > Brite Hierarchies > Protein families: genetic information processing > Chromosome and associated proteins
Chromosome and associated proteins > Eukaryotic type > Centromeric chromatin formation proteins > SAC (spindle assembly checkpoint) factors > Motor proteins > RZZ complex

[Genes in model organisms]
Homo sapiens (human): KNTC1
Mus musculus (house mouse): Kntc1
Drosophila melanogaster (fruit fly): rod
Caenorhabditis elegans (nematode): rod-1
Rattus norvegicus (rat): Kntc1
Danio rerio (zebrafish): kntc1

[References]
Chan GK et al. Human Zw10 and ROD are mitotic checkpoint proteins that bind to kinetochores. Nat Cell Biol 2:944-7 (2000) doi:10.1038/35046598
